Roxarsone
Carassius auratus, Comparative Toxicogenomics Database, MeSH D012406

Roxarsone results in increased expression of protein:
- ACTB, ADH1, ALDOART2, ATP5F1B, CALR3, CAT, DDOST, ENO1A, ENO3, FABP1, FABP7A, HPDA, HPDL, KRT18, MAT1A, P4HB, PCX, RPSA, TKTB, TUBB1 (PMID 30005308)

Roxarsone results in decreased expression of protein:
- AMDHD1, ATP5PD, FABP3, FBP2 (PMID 30005308)

Roxarsone results in increased expression of mRNA:
- MT (PMID 30005308)

Effects on cell and tissue processes:
- Roxarsone results in increased cellular response to DNA damage stimulus, in Liver (PMID 30005308)
